Mammalian target of rapamycin (mTOR) signaling at the lysosomal surface
Targeting the mTOR Signaling Pathway Utilizing Nanoparticles: A Critical Overview. Mariia Lunova, et al. Cancers (Basel). 2019 Jan;11(1):82. PMC6356373, F1

Mammalian target of rapamycin (mTOR) signaling at the lysosomal surface. Under growth-promoting conditions, Rag (Ras-related GTPases) and Rheb (Ras homolog enriched in brain) GTPases activities result in the recruitment and activation of the mTORC1 complex. Loss of these inputs leads to blockade of mTORC1. TSC: Tuberous sclerosis complex; v-ATPase: vacuolar-type H+-ATPase.
